Endoglin and transforming growth factorB (TGFB) signaling in hepatocellular carcinoma (HCC)
The Role of Endoglin in Hepatocellular Carcinoma. Kuo-Shyang Jeng, et al. Int J Mol Sci. 2021 Mar;22(6):3208. PMC8004096, F1

Endoglin and transforming growth factor-β (TGF-β) signaling in hepatocellular carcinoma (HCC). Endoglin binds to TGF-β1 by linking with TGF-β type II receptor activin receptor-like kinase 1 (ALK1). This leads to downstream SMAD family member 1/5 (SMAD1/5) phosphorylation with SMAD4, increasing EC proliferation, migration, and angiogenesis. This process results in HCC progression, invasion, and metastasis. In addition, endoglin-mediated fibronectin/α5β1 integrin demonstrates crosstalk with the TGF-β pathway to facilitate capillary stabilization and increase angiogenesis. Conversely, endoglin binds to TGF-β1/3 by associating with TGF-β type II receptor (ALK5). This behavior activates SMAD2/3 phosphorylation with SMAD to promote extracellular matrix (ECM) synthesis.
